ala-L-glu-D (cpd29709) in ModelSEED biochemistry

Formed in:
- ala-L-glu-L <=> ala-L-glu-D (rxn30454)
- H2O + L-Ala-?-D-Glu-diaminopimelate <=> meso-2,6-Diaminopimelate + ala-L-glu-D (rxn30494)